Organism: Clostridium kluyveri (strain ATCC 8527 / DSM 555 / NBRC 12016 / NCIMB 10680 / K1)

Sub-pathway: L-seryl-tRNA(Sec) from L-serine and tRNA(Sec)
Step 1 of 1: Serine--tRNA ligase, gene serS (CKL_0018), UniProt A5N469, EC 6.1.1.11
  tRNA(Ser) + L-serine + ATP = L-seryl-tRNA(Ser) + AMP + diphosphate + H(+) [RHEA:12292]
  tRNA(Sec) + L-serine + ATP = L-seryl-tRNA(Sec) + AMP + diphosphate + H(+) [RHEA:42580]
  Location: Cytoplasm
  Evidence for the pathway: by sequence model

Pathway: selenocysteinyl-tRNA(Sec) biosynthesis (aminoacyl-trna biosynthesis) in Clostridium kluyveri (strain ATCC 8527 / DSM 555 / NBRC 12016 / NCIMB 10680 / K1).
